Organism: Homo sapiens
Category: Metabolite Pathway / Drug Action

Description
Atenolol is a cardioselective beta 1 blocker. It can be administered orally, where it passes through hepatic portal circulation, and enters the bloodstream and travels to act on cardiomyocytes. In bronchial and vascular smooth muscle, atenolol can compete with epinephrine for beta-1 adrenergic receptors. By competing with catecholamines for adrenergic receptors, it inhibits sympathetic stimulation of the heart. The reduction of neurotransmitters binding to beta receptor proteins in the heart inhibits adenylate cyclase type 1. Because adenylate cyclase type 1 typically activates cAMP synthesis, which in turn activates PKA production, which then activates SRC and nitric oxide synthase, its inhibition causes the inhibition of cAMP, PKA, SRC and nitric oxide synthase signaling. Following this chain of reactions, we see that the inhibition of nitric oxide synthase reduces nitric oxide production outside the cell which results in vasoconstriction. On a different end of this reaction chain, the inhibition of SRC in essence causes the activation of Caspase 3 and Caspase 9. This Caspase cascade leads to cell apoptosis. The net result of all these reactions is a decreased sympathetic effect on cardiac cells, causing the heart rate to slow and arterial blood pressure to lower; thus, atenolol administration and binding reduces resting heart rate, cardiac output, afterload, blood pressure and orthostatic hypotension. By prolonging diastolic time, it can prevent re-infarction. Clinically, it is used to increase atrioventricular block to treat supraventricular dysrhythmias. Atenolol also reduce sympathetic activity and is used to treat hypertension, angina, migraine headaches, and hypertrophic subaortic stenosis. Some side effects of using atenolol may include tiredness, dizziness, nausea, and stomach pain.

Proteins
Tropomyosin alpha-1 chain (TPM1, P09493); Tropomyosin beta chain (TPM2, P07951); Beta-1 adrenergic receptor (ADRB1, P08588); Ryanodine receptor 2 (RYR2, Q92736); cAMP-dependent protein kinase type I-alpha regulatory subunit (PRKAR1A, P10644); Sodium/calcium exchanger 1 (SLC8A1, P32418); Sarcoplasmic/endoplasmic reticulum calcium ATPase 2 (ATP2A2, P16615); cAMP-dependent protein kinase catalytic subunit alpha (PRKACA, P17612)

Compounds and other labels in the diagram
Activation; Adenosine diphosphate; Adenosine triphosphate; Atenolol; Calcium; Epinephrine; Phosphate; Propranolol; Sodium; Troponin; Water

References
PMID 29126136, PMID 15530629, PMID 1720383, PMID 10441323, PMID 10441324, PMID 2844796, PMID 1374913, PMID 11241183, PMID 14702039, PMID 15046072, PMID 8809036, PMID 11159936

Pathway: Atenolol Action Pathway (New) (SMP0126183, PW127768)